Organism: Arabidopsis thaliana

## Reactions catalysed
2-[(2'-methylsulfanyl)ethyl]malate <=> 2-[(2'-methylsulfanyl)ethyl]maleate + Water
2-[(2'-methylsulfanyl)ethyl]maleate + Water <=> 3-[(2'-methylsulfanyl)ethyl]malate

## Subunits
3-isopropylmalate dehydratase large subunit (IIL1, UniProt Q94AR8), EC 4.2.1.33. Catalyzes the isomerization between 2-isopropylmalate and 3-isopropylmalate, via the formation of 2-isopropylmaleate.
3-isopropylmalate dehydratase small subunit 1 (At2g43100, UniProt Q9ZW84), EC 4.2.1.33;4.2.1.35. 3-isopropylmalate dehydratase small subunit is encoded by three genes in Arabidopsis thaliana (AT2G43100, AT2G43090, At3G58990).

Enzyme or complex: 2-(n'-methylthio)alkylmalate dehydratase